MNXR162152: Phospholipase D (18:1(9Z)/16:1(9Z)) (phosphatidylcholine)

Reaction: Phosphatidylcholine(18:1(9Z)/16:1(9Z)) (MNXM1093764) + H2O (WATER) = 1-(9Z)-octadecenoyl,2-(9Z)-hexadecenoyl-sn-glycerol 3-phosphate (MNXM147356) + choline (MNXM90)
Not balanced or not checked.

The same reaction in each source database:
- BiGG PLDPC_OLE_HDE_c (Phospholipase D (18:1(9Z)/16:1(9Z)) (phosphatidylcholine)): Choline C5H14NO + H+ + 1-(9Z)-octadecenoyl,2-(9Z)-hexadecenoyl-sn-glycerol 3-phosphate = H2O H2O + Phosphatidylcholine(18:1(9Z)/16:1(9Z))
